Reaction: 3 H(+) + 3 acetate + (+)-7-isojasmonate = (1S,2S)-OPC-8 + 3 O2
Mass and charge balanced.
Compounds:
- H(+) (MNXM1; mnx:PROTON), H, charge 1, SMILES [H+]
- acetate (MNXM26; chebi:30089), C2H3O2, charge -1, SMILES CC(=O)[O-]
- (+)-7-isojasmonate (MNXM5997; chebi:136179), C12H17O3, charge -1, SMILES CC/C=C\C[C@@H]1C(=O)CC[C@@H]1CC(=O)[O-]
- (1S,2S)-OPC-8 (MNXM732651; chebi:191855), C18H29O3, charge -1, SMILES CC/C=C\C[C@@H]1C(=O)CC[C@@H]1CCCCCCCC(=O)[O-]
- O2 (MNXM735438; chebi:15379), O2, charge 0, SMILES O=O

The same reaction in each source database:
- ModelSEED: 3 O2 + OPC-8:0 = 3 Acetate + 3 H+ + (+)-7-Isojasmonic acid

Names: RXN-744.c

Source identifiers: ModelSEED rxn24292
MetaNetX MNXR176956
